Rxra: innate immunity interactions
Curated in InnateDB. Organism: Mus musculus.

VDR physically associates with Rxra (physical association). pull down, PMID 12796488
VDR physically associates with Rxra (physical association). two hybrid, osteoblast, osteoblast, PMID 12796488